Aflatoxin B1 (part 2 of 2)
Mus musculus, Comparative Toxicogenomics Database, MeSH D016604

- deoxynivalenol promotes the reaction [Aflatoxin B1 results in increased expression of CASP3 mRNA] (PMID 25445755)
- PRKN protein affects the reaction [Aflatoxin B1 results in increased activity of CASP3 protein] (PMID 35304092)
- [deoxynivalenol co-treated with Aflatoxin B1] results in increased expression of CASP9 protein (PMID 38763499)
- Curcumin inhibits the reaction [Aflatoxin B1 results in decreased activity of CAT protein] (PMID 35063475)
- Curcumin inhibits the reaction [Aflatoxin B1 results in decreased expression of CAT mRNA] (PMID 35063475)
- Aflatoxin B1 promotes the reaction [ITPR3 protein mutant form results in increased expression of CCR3 mRNA] (PMID 38679149)
- Aflatoxin B1 promotes the reaction [ITPR3 protein mutant form results in increased expression of CCR3 protein] (PMID 38679149)
- [ITPR3 protein mutant form results in increased susceptibility to Aflatoxin B1] which results in increased expression of CCR3 mRNA (PMID 38679149)
- [ITPR3 protein mutant form results in increased susceptibility to Aflatoxin B1] which results in increased expression of CCR3 protein (PMID 38679149)
- Aflatoxin B1 promotes the reaction [ITPR3 protein mutant form results in increased expression of CCR7 mRNA] (PMID 38679149)
- Aflatoxin B1 promotes the reaction [ITPR3 protein mutant form results in increased expression of CCR7 protein] (PMID 38679149)
- [ITPR3 protein mutant form results in increased susceptibility to Aflatoxin B1] which results in increased expression of CCR7 mRNA (PMID 38679149)
- [ITPR3 protein mutant form results in increased susceptibility to Aflatoxin B1] which results in increased expression of CCR7 protein (PMID 38679149)
- Aflatoxin B1 promotes the reaction [ITPR3 protein mutant form results in increased expression of CCR9 mRNA] (PMID 38679149)
- Aflatoxin B1 promotes the reaction [ITPR3 protein mutant form results in increased expression of CCR9 protein] (PMID 38679149)
- [ITPR3 protein mutant form results in increased susceptibility to Aflatoxin B1] which results in increased expression of CCR9 mRNA (PMID 38679149)
- [ITPR3 protein mutant form results in increased susceptibility to Aflatoxin B1] which results in increased expression of CCR9 protein (PMID 38679149)
- [Aflatoxin B1 co-treated with aflatoxin B2] inhibits the reaction [Lipopolysaccharides results in increased expression of CD14 protein] (PMID 22445859)
- [Aflatoxin B1 co-treated with aflatoxin B2] results in decreased expression of CD14 protein (PMID 22445859)
- Aflatoxin B1 promotes the reaction [ITPR3 protein mutant form results in increased expression of CXCR3 mRNA] (PMID 38679149)
- Aflatoxin B1 promotes the reaction [ITPR3 protein mutant form results in increased expression of CXCR3 protein] (PMID 38679149)
- [ITPR3 protein mutant form results in increased susceptibility to Aflatoxin B1] which results in increased expression of CXCR3 mRNA (PMID 38679149)
- [ITPR3 protein mutant form results in increased susceptibility to Aflatoxin B1] which results in increased expression of CXCR3 protein (PMID 38679149)
- Aflatoxin B1 promotes the reaction [ITPR3 protein mutant form results in increased expression of CXCR4 mRNA] (PMID 38679149)
- Aflatoxin B1 promotes the reaction [ITPR3 protein mutant form results in increased expression of CXCR4 protein] (PMID 38679149)
- [ITPR3 protein mutant form results in increased susceptibility to Aflatoxin B1] which results in increased expression of CXCR4 mRNA (PMID 38679149)
- [ITPR3 protein mutant form results in increased susceptibility to Aflatoxin B1] which results in increased expression of CXCR4 protein (PMID 38679149)
- Aflatoxin B1 promotes the reaction [ITPR3 protein mutant form results in increased expression of CXCR6 mRNA] (PMID 38679149)
- Aflatoxin B1 promotes the reaction [ITPR3 protein mutant form results in increased expression of CXCR6 protein] (PMID 38679149)
- [ITPR3 protein mutant form results in increased susceptibility to Aflatoxin B1] which results in increased expression of CXCR6 mRNA (PMID 38679149)
- [ITPR3 protein mutant form results in increased susceptibility to Aflatoxin B1] which results in increased expression of CXCR6 protein (PMID 38679149)
- [deoxynivalenol co-treated with Aflatoxin B1] results in increased expression of CYCS protein (PMID 38763499)
- Curcumin inhibits the reaction [Aflatoxin B1 results in decreased expression of CYP1A2 mRNA] (PMID 35063475)
- Curcumin inhibits the reaction [Aflatoxin B1 results in decreased expression of CYP3A11 mRNA] (PMID 35063475)
- fexaramine inhibits the reaction [Aflatoxin B1 results in increased expression of CYP7A1 mRNA] (PMID 37030333)
- EPHX1 gene SNP affects the susceptibility to Aflatoxin B1 (PMID 12907637)
- fexaramine inhibits the reaction [Aflatoxin B1 results in decreased expression of FGF15 mRNA] (PMID 37030333)
- fexaramine inhibits the reaction [Aflatoxin B1 results in decreased expression of FGF15 protein] (PMID 37030333)
- Curcumin inhibits the reaction [Aflatoxin B1 results in decreased expression of GCLC mRNA] (PMID 35063475)
- fexaramine inhibits the reaction [Aflatoxin B1 results in increased secretion of GOT1 protein] (PMID 37030333)
- Curcumin inhibits the reaction [Aflatoxin B1 results in increased activity of GPT protein] (PMID 35063475)
- deoxynivalenol promotes the reaction [Aflatoxin B1 results in increased activity of GPT protein] (PMID 25445755)
- fexaramine inhibits the reaction [Aflatoxin B1 results in increased secretion of GPT protein] (PMID 37030333)
- Zearalenone inhibits the reaction [Aflatoxin B1 results in increased activity of GPT protein] (PMID 25445755)
- Curcumin inhibits the reaction [Aflatoxin B1 results in increased expression of GSDMD mRNA] (PMID 35063475)
- Curcumin inhibits the reaction [Aflatoxin B1 results in increased expression of GSDMD protein] (PMID 35063475)
- Curcumin inhibits the reaction [Aflatoxin B1 results in decreased expression of GSS mRNA] (PMID 35063475)
- GSTA3 gene mutant form results in increased susceptibility to Aflatoxin B1 (PMID 24675090)
- GSTA3 protein results in decreased susceptibility to Aflatoxin B1 (PMID 10357798, 12388831, 14573750)
- GSTA3 protein results in increased metabolism of and results in decreased activity of and results in decreased susceptibility to Aflatoxin B1 (PMID 24675090)
- GSTA3 results in decreased susceptibility to Aflatoxin B1 (PMID 21876218)
- GSTA4 gene SNP affects the susceptibility to Aflatoxin B1 (PMID 12907637)
- GSTT1 gene SNP affects the susceptibility to Aflatoxin B1 (PMID 12907637)
- Curcumin inhibits the reaction [Aflatoxin B1 results in decreased expression of HMOX1 mRNA] (PMID 35063475)
- [deoxynivalenol co-treated with Aflatoxin B1] results in decreased expression of IFNG mRNA (PMID 38763499)
- Aflatoxin B1 inhibits the reaction [Lipopolysaccharides results in increased secretion of IL10 protein] (PMID 22445859)
- Aflatoxin B1 promotes the reaction [Lipopolysaccharides results in increased secretion of IL10 protein] (PMID 22445859)
- [aflatoxin B2 co-treated with Aflatoxin B1] inhibits the reaction [Lipopolysaccharides results in increased secretion of IL12B protein] (PMID 22445859)
- [aflatoxin G1 co-treated with Aflatoxin B1] inhibits the reaction [Lipopolysaccharides results in increased secretion of IL12B protein] (PMID 22445859)
- Curcumin inhibits the reaction [Aflatoxin B1 results in increased expression of IL18 mRNA] (PMID 35063475)
- Curcumin inhibits the reaction [Aflatoxin B1 results in increased secretion of IL18 protein] (PMID 35063475)
- Curcumin inhibits the reaction [Aflatoxin B1 results in increased expression of IL1B mRNA] (PMID 35063475)
- Curcumin inhibits the reaction [Aflatoxin B1 results in increased secretion of IL1B protein] (PMID 35063475)
- [deoxynivalenol co-treated with Aflatoxin B1] results in decreased expression of IL2 mRNA (PMID 38763499)
- Aflatoxin B1 promotes the reaction [Lipopolysaccharides results in increased secretion of IL6 protein] (PMID 22445859)
- [aflatoxin B2 co-treated with Aflatoxin B1] promotes the reaction [Lipopolysaccharides results in increased secretion of IL6 protein] (PMID 22445859)
- [deoxynivalenol co-treated with Aflatoxin B1] results in decreased expression of IL6 mRNA (PMID 38763499)
- fexaramine inhibits the reaction [Aflatoxin B1 results in increased expression of IL6 mRNA] (PMID 37030333)
- ITPR3 protein mutant form results in increased susceptibility to Aflatoxin B1 (PMID 38679149)
- Curcumin inhibits the reaction [Aflatoxin B1 results in decreased expression of KEAP1 mRNA] (PMID 35063475)
- Curcumin inhibits the reaction [Aflatoxin B1 results in decreased expression of KEAP1 protein] (PMID 35063475)
- fexaramine inhibits the reaction [Aflatoxin B1 results in increased expression of KRT19 mRNA] (PMID 37030333)
- PRKN protein affects the reaction [Aflatoxin B1 results in increased expression of MAP1LC3B mRNA] (PMID 35304092)
- Curcumin inhibits the reaction [Aflatoxin B1 results in decreased expression of NFE2L2 mRNA] (PMID 35063475)
- Curcumin inhibits the reaction [Aflatoxin B1 results in decreased expression of NFE2L2 protein] (PMID 35063475)
- Curcumin inhibits the reaction [Aflatoxin B1 results in increased expression of NLRP3 mRNA] (PMID 35063475)
- Curcumin inhibits the reaction [Aflatoxin B1 results in increased expression of NLRP3 protein] (PMID 35063475)
- Curcumin inhibits the reaction [Aflatoxin B1 results in decreased expression of NQO1 mRNA] (PMID 35063475)
- PRKN protein affects the reaction [Aflatoxin B1 results in increased expression of PINK1 mRNA] (PMID 35304092)
- PRKN protein affects the reaction [Aflatoxin B1 results in increased expression of PINK1 protein] (PMID 35304092)
- PRKN protein affects the reaction [Aflatoxin B1 results in decreased expression of SQSTM1 mRNA] (PMID 35304092)
- PRKN protein affects the reaction [Aflatoxin B1 results in decreased expression of SQSTM1 protein] (PMID 35304092)
- Curcumin inhibits the reaction [Aflatoxin B1 results in increased expression of PTGS2 mRNA] (PMID 35063475)
- Curcumin inhibits the reaction [Aflatoxin B1 results in increased expression of PYCARD mRNA] (PMID 35063475)
- Curcumin inhibits the reaction [Aflatoxin B1 results in decreased expression of SOD1 mRNA] (PMID 35063475)
- [aflatoxin B2 co-treated with Aflatoxin B1] inhibits the reaction [Lipopolysaccharides results in increased secretion of TNF protein] (PMID 22445859)
- [aflatoxin G1 co-treated with Aflatoxin B1] inhibits the reaction [Lipopolysaccharides results in increased secretion of TNF protein] (PMID 22445859)
- [deoxynivalenol co-treated with Aflatoxin B1] results in decreased expression of TNF mRNA (PMID 38763499)
- fexaramine inhibits the reaction [Aflatoxin B1 results in increased expression of TNF mRNA] (PMID 37030333)
- TRP53 protein affects the susceptibility to Aflatoxin B1 (PMID 24380836)
- Curcumin inhibits the reaction [Aflatoxin B1 results in increased expression of TXNIP mRNA] (PMID 35063475)
- XPA protein results in decreased susceptibility to Aflatoxin B1 (PMID 23153559)

Effects on cell and tissue processes:
- Aflatoxin B1 results in increased activation of protein kinase C activity, in Placenta (PMID 26968497)
- Aflatoxin B1 results in increased apoptotic chromosome condensation, in Hepatocytes, Cell Nucleus (PMID 35063475)
- [[deoxynivalenol co-treated with Aflatoxin B1] results in increased necrotic cell death] which results in increased apoptotic chromosome condensation, in Spleen (PMID 38763499)
- Aflatoxin B1 results in increased apoptotic process, in Seminiferous Tubules, Sertoli Cells (PMID 33421461)
- Aflatoxin B1 results in increased apoptotic process, in Kidney (PMID 35304092)
- [deoxynivalenol co-treated with Aflatoxin B1] results in increased apoptotic process, in Spleen (PMID 38763499)
- PRKN protein affects the reaction [Aflatoxin B1 results in increased apoptotic process], in Kidney (PMID 35304092)
- Aflatoxin B1 results in decreased ATP biosynthetic process, in Spleen (PMID 35810998)
- Aflatoxin B1 affects ATP metabolic process, in Kidney (PMID 35304092)
- [Aflatoxin B1 affects ATP metabolic process] which results in decreased abundance of Adenosine Triphosphate, in Kidney (PMID 35304092)
- PRKN protein affects the reaction [[Aflatoxin B1 affects ATP metabolic process] which results in decreased abundance of Adenosine Triphosphate], in Kidney (PMID 35304092)
- Aflatoxin B1 results in increased base-excision repair, in Lung (PMID 24675474)
- Aflatoxin B1 results in increased cell death, in Hepatocytes, Cells, Cultured (PMID 30714215)
- Aflatoxin B1 results in decreased cell redox homeostasis, in Testis (PMID 30126036)
- [Aflatoxin B1 results in decreased cell redox homeostasis] which results in decreased abundance of Antioxidants, in Testis (PMID 30126036)
- Aflatoxin B1 affects detection of oxidative stress, in Liver (PMID 35063475)
- [Aflatoxin B1 affects detection of oxidative stress] which results in increased abundance of Malondialdehyde, in Liver (PMID 35063475)
- Aflatoxin B1 results in increased detection of oxidative stress, in Testis (PMID 33421461)
- Aflatoxin B1 results in increased detection of oxidative stress, in Kidney (PMID 35304092)
- [Aflatoxin B1 results in increased detection of oxidative stress] which affects regulation of mitochondrial membrane potential, in Kidney, Mitochondria (PMID 35304092)
- [Aflatoxin B1 results in increased detection of oxidative stress] which results in decreased superoxide dismutase activity, in Kidney (PMID 35304092)
- [Aflatoxin B1 results in increased detection of oxidative stress] which results in increased abundance of 8-Hydroxy-2'-Deoxyguanosine, in Testis (PMID 33421461)
- [Aflatoxin B1 results in increased detection of oxidative stress] which results in increased abundance of Malondialdehyde, in Kidney (PMID 35304092)
- [Aflatoxin B1 results in increased detection of oxidative stress] which results in increased abundance of Reactive Oxygen Species, in Kidney (PMID 35304092)
- Curcumin inhibits the reaction [[Aflatoxin B1 affects detection of oxidative stress] which results in increased abundance of Malondialdehyde], in Liver (PMID 35063475)
- PRKN protein affects the reaction [[Aflatoxin B1 results in increased detection of oxidative stress] which affects regulation of mitochondrial membrane potential], in Kidney, Mitochondria (PMID 35304092)
- PRKN protein affects the reaction [[Aflatoxin B1 results in increased detection of oxidative stress] which results in decreased superoxide dismutase activity], in Kidney (PMID 35304092)
- PRKN protein affects the reaction [[Aflatoxin B1 results in increased detection of oxidative stress] which results in increased abundance of Malondialdehyde], in Kidney (PMID 35304092)
- PRKN protein affects the reaction [[Aflatoxin B1 results in increased detection of oxidative stress] which results in increased abundance of Reactive Oxygen Species], in Kidney (PMID 35304092)
- Aflatoxin B1 affects DNA modification, in Liver (PMID 35063475)
- [Aflatoxin B1 affects DNA modification] which results in increased abundance of aflatoxin B1-DNA adduct, in Liver (PMID 35063475)
- Aflatoxin B1 results in increased DNA modification, in Hepatocytes, Cells, Cultured (PMID 30714215)
- Curcumin inhibits the reaction [[Aflatoxin B1 affects DNA modification] which results in increased abundance of aflatoxin B1-DNA adduct], in Liver (PMID 35063475)
- Aflatoxin B1 results in decreased epithelial structure maintenance, in Seminiferous Tubules (PMID 29274131)
- Aflatoxin B1 results in decreased epithelium development, in Seminiferous Tubules (PMID 30126036)
- Aflatoxin B1 results in decreased establishment of Sertoli cell barrier, in Testis (PMID 33421461)
- Aflatoxin B1 affects glutathione metabolic process, in Liver (PMID 20737424, 35063475)
- Aflatoxin B1 affects glutathione metabolic process, in Testis (PMID 33421461)
- [Aflatoxin B1 affects glutathione metabolic process] which results in decreased abundance of Glutathione, in Liver (PMID 20737424, 35063475)
- [Aflatoxin B1 affects glutathione metabolic process] which results in decreased abundance of Glutathione, in Testis (PMID 33421461)
- Curcumin inhibits the reaction [[Aflatoxin B1 affects glutathione metabolic process] which results in decreased abundance of Glutathione], in Liver (PMID 35063475)
- Plant Extracts inhibits the reaction [Aflatoxin B1 affects glutathione metabolic process], in Liver (PMID 20737424)
- Plant Extracts inhibits the reaction [[Aflatoxin B1 affects glutathione metabolic process] which results in decreased abundance of Glutathione], in Liver (PMID 20737424)
- Aflatoxin B1 results in decreased glutathione peroxidase activity, in Kidney (PMID 35304092)
- [Curcumin co-treated with Aflatoxin B1] results in increased glutathione peroxidase activity, in Liver (PMID 35063475)
- PRKN protein affects the reaction [Aflatoxin B1 results in decreased glutathione peroxidase activity], in Kidney (PMID 35304092)
- Aflatoxin B1 results in decreased glutathione transferase activity, in Liver (PMID 35063475)
- Curcumin inhibits the reaction [Aflatoxin B1 results in decreased glutathione transferase activity], in Liver (PMID 35063475)
- [[deoxynivalenol co-treated with Aflatoxin B1] affects immunoglobulin production] which results in decreased IgA immunoglobulin complex, circulating, in Serum (PMID 38763499)
- [[deoxynivalenol co-treated with Aflatoxin B1] affects immunoglobulin production] which results in decreased IgG immunoglobulin complex, circulating, in Serum (PMID 38763499)
- [deoxynivalenol co-treated with Aflatoxin B1] affects immunoglobulin production, in Serum (PMID 38763499)
- Aflatoxin B1 results in increased lipid droplet formation, in Liver (PMID 35063475)
- Curcumin inhibits the reaction [Aflatoxin B1 results in increased lipid droplet formation], in Liver (PMID 35063475)
- Aflatoxin B1 results in increased lipid oxidation, in Liver (PMID 20737424)
- Aflatoxin B1 results in increased lipid oxidation, in Testis (PMID 30126036)
- [Aflatoxin B1 results in increased lipid oxidation] which results in increased abundance of Malondialdehyde, in Liver (PMID 20737424)
- [Aflatoxin B1 results in increased lipid oxidation] which results in increased abundance of Malondialdehyde, in Testis (PMID 30126036)
- Plant Extracts inhibits the reaction [Aflatoxin B1 results in increased lipid oxidation], in Liver (PMID 20737424)
- Plant Extracts inhibits the reaction [[Aflatoxin B1 results in increased lipid oxidation] which results in increased abundance of Malondialdehyde], in Liver (PMID 20737424)
- Aflatoxin B1 results in increased membrane lipid catabolic process, in Spleen (PMID 35810998)
- Aflatoxin B1 results in decreased mitochondrion organization, in Kidney, Mitochondria (PMID 35304092)
- PRKN protein affects the reaction [Aflatoxin B1 results in decreased mitochondrion organization], in Kidney, Mitochondria (PMID 35304092)
- [deoxynivalenol co-treated with Aflatoxin B1] results in increased necrotic cell death, in Spleen (PMID 38763499)
- Aflatoxin B1 results in increased negative regulation of immunoglobulin production, in Serum (PMID 20737424)
- Plant Extracts inhibits the reaction [Aflatoxin B1 results in increased negative regulation of immunoglobulin production], in Serum (PMID 20737424)
- Aflatoxin B1 results in increased negative regulation of mitochondrial membrane potential, in Spleen (PMID 35810998)
- Aflatoxin B1 results in increased negative regulation of mitochondrion organization, in Seminiferous Tubules (PMID 30126036)
- Aflatoxin B1 results in increased negative regulation of multicellular organism growth, in Body Regions (PMID 30126036)
- Aflatoxin B1 results in increased negative regulation of organ growth, in Testis (PMID 30126036)
- Aflatoxin B1 results in increased negative regulation of superoxide dismutase activity, in Liver (PMID 20737424)
- Plant Extracts inhibits the reaction [Aflatoxin B1 results in increased negative regulation of superoxide dismutase activity], in Liver (PMID 20737424)
- Aflatoxin B1 results in decreased nucleus organization, in Hepatocytes, Cell Nucleus (PMID 35063475)
- Curcumin inhibits the reaction [Aflatoxin B1 results in decreased nucleus organization], in Hepatocytes, Cell Nucleus (PMID 35063475)
- Aflatoxin B1 results in increased positive regulation of apoptotic DNA fragmentation, in Testis (PMID 29274131)
- Aflatoxin B1 results in increased positive regulation of apoptotic process, in Testis (PMID 30126036)
- Aflatoxin B1 results in increased positive regulation of bile acid biosynthetic process, in Liver (PMID 37030333)
- Aflatoxin B1 results in decreased positive regulation of cell population proliferation, in Microglia, Cell Line (PMID 28789997)
- Aflatoxin B1 results in decreased positive regulation of cell population proliferation, in Astrocytes, Cells, Cultured (PMID 28789997)
- Aflatoxin B1 results in decreased positive regulation of cell population proliferation, in Neural Stem Cells, Cells, Cultured (PMID 28789997)
- Aflatoxin B1 results in increased positive regulation of estradiol secretion, in Plasma (PMID 26968497)
- Aflatoxin B1 promotes the reaction [[PARK protein co-treated with PINK1 protein] results in increased positive regulation of mitophagy], in Spleen (PMID 35810998)
- Aflatoxin B1 results in increased positive regulation of progesterone secretion, in Plasma (PMID 26968497)
- Aflatoxin B1 results in increased positive regulation of superoxide anion generation, in Microglia, Cell Line (PMID 28789997)
- Aflatoxin B1 results in increased reactive oxygen species biosynthetic process, in Spleen (PMID 35810998)
- Aflatoxin B1 affects reactive oxygen species metabolic process, in Kidney (PMID 35304092)
- [Aflatoxin B1 affects reactive oxygen species metabolic process] which results in increased abundance of Reactive Oxygen Species, in Kidney (PMID 35304092)
- PRKN protein affects the reaction [[Aflatoxin B1 affects reactive oxygen species metabolic process] which results in increased abundance of Reactive Oxygen Species], in Kidney (PMID 35304092)
- Aflatoxin B1 affects regulation of bile acid metabolic process, in Intestines (PMID 37030333)
- Aflatoxin B1 affects regulation of mitochondrial membrane potential, in Kidney, Mitochondria (PMID 35304092)
- PRKN protein affects the reaction [Aflatoxin B1 affects regulation of mitochondrial membrane potential], in Kidney, Mitochondria (PMID 35304092)
- Aflatoxin B1 results in increased regulation of nucleotide-excision repair, in Lung (PMID 24380836)
- Aflatoxin B1 results in increased regulation of nucleotide-excision repair, in Liver (PMID 24380836)
- TRP53 protein affects the reaction [Aflatoxin B1 results in increased regulation of nucleotide-excision repair], in Lung (PMID 24380836)
- TRP53 protein affects the reaction [Aflatoxin B1 results in increased regulation of nucleotide-excision repair], in Liver (PMID 24380836)
- Aflatoxin B1 results in decreased spermatid development, in Testis (PMID 30126036)
- Aflatoxin B1 results in decreased spermatogenesis, in Seminiferous Tubules (PMID 29274131)
- Aflatoxin B1 results in increased sulfur compound metabolic process, in Testis (PMID 30126036)
- [Aflatoxin B1 results in increased sulfur compound metabolic process] which results in decreased abundance of Sulfhydryl Compounds, in Testis (PMID 30126036)
- Aflatoxin B1 results in decreased superoxide dismutase activity, in Liver (PMID 35063475)
- Aflatoxin B1 results in decreased superoxide dismutase activity, in Kidney (PMID 35304092)
- Curcumin inhibits the reaction [Aflatoxin B1 results in decreased superoxide dismutase activity], in Liver (PMID 35063475)
- PRKN protein affects the reaction [Aflatoxin B1 results in decreased superoxide dismutase activity], in Kidney (PMID 35304092)
